Organism: Rattus norvegicus
Source: CORUM
Purification: coimmunoprecipitation
Reference: PMID 17598176

Subunits (3):
- Itgb1 (integrin subunit beta 1): Integrin beta-1 
- Itga7 (integrin subunit alpha 7): Integrin alpha-7
- Ptk2 (protein tyrosine kinase 2): Focal adhesion kinase 1

Complex: Itga7-Itgb11-Ptk2 complex
Alpha7-beta1 integrin, but not alpha6-beta1 integrin or dystroglycan, associates with the intracellular signaling protein focal adhesion kinase (FAK) in Schwann cells.
Synonyms: integrin complex
Functions: integrin-mediated signaling pathway; plasma membrane
